# serine carboxypeptidase-like 19
KEGG ortholog K09756
Symbol: SCPL19, SNG2
EC: 3.4.16.-, 2.3.1.91

Reactions catalysed
D-Glucose + Sinapine <=> 1-O-Sinapoyl-beta-D-glucose + Choline (R03075)

Pathways
Phenylpropanoid biosynthesis (map00940)
Biosynthesis of secondary metabolites (map01110)

Functional classification
KEGG Orthology (KO) > Brite Hierarchies > Protein families: metabolism > Peptidases and inhibitors
Enzymes > 2. Transferases > 2.3  Acyltransferases > 2.3.1  Transferring groups other than aminoacyl groups > 2.3.1.91  sinapoylglucose---choline O-sinapoyltransferase
Peptidases and inhibitors > Serine peptidases > Family S10

Genes in model organisms
Arabidopsis thaliana (thale cress): SCPL19

Cross-references
GO: 0004185 0047202

References
Shirley AM et al. The sng2 mutant of Arabidopsis is defective in the gene encoding the serine carboxypeptidase-like protein sinapoylglucose:choline sinapoyltransferase. Plant J 28:83-94 (2001) doi:10.1046/j.1365-313X.2001.01123.x
